Insulin, cGMP, and TGFB Signals Regulate Food Intake and Quiescence in C. elegans: A Model for Satiety
Insulin, cGMP, and TGF-β Signals Regulate Food Intake and Quiescence in C. elegans: A Model for Satiety. Young-jai You, et al. Cell Metab. ;7(3):249-257. PMC3786678, Figure 7

Quiescence after fasting and refeeding is controlled by a signaling pathway in which PKG (EGL-4) is activated by insulin, cGMP, and TGF-β pathways.

Candidate Homo sapiens genes, from OCR of the figure and alias matching: TGFB1, TGFB3, PRKG1, TGFB2
